Source: MetaCyc pathway diagram

Processes:
1. GTP + H2O => H+ + 7,8-dihydroneopterin 3'-triphosphate + formate
   catalysed by: FolE (needs or is activated by Zn2+, K+) (inhibited by dTTP, guanosine tetraphosphate, ADP, phosphate, UTP, (6R)-tetrahydrobiopterin, ATP, dGTP, GDP); GTP cyclohydrolase I (inhibited by GTP); GTP cyclohydrolase I; GTP cyclohydrolase I (inhibited by Mg2+, Mn2+, Ca2+); MtrA
2. H2O + 7,8-dihydroneopterin 3'-triphosphate => 7,8-dihydroneopterin 3'-phosphate + H+ + diphosphate
   catalysed by: NudB (needs or is activated by Mg2+) (inhibited by diphosphate, dTTP, 7,8-dihydroneopterin 3'-phosphate); FolQ (needs or is activated by Mg2+); AT1G68760
3. H2O + 7,8-dihydroneopterin 3'-phosphate => phosphate + 7,8-dihydroneopterin
4. 7,8-dihydroneopterin <=> 6-(hydroxymethyl)-7,8-dihydropterin + glycolaldehyde
   catalysed by: FolB; At3g11750; dihydroneopterin aldolase; MptD
5. 6-(hydroxymethyl)-7,8-dihydropterin + ATP => AMP + (7,8-dihydropterin-6-yl)methyl diphosphate + H+
   catalysed by: CT_613; dihydropterin pyrophosphokinase/dihydropteroate synthase (needs or is activated by Mg2+) (inhibited by EDTA, 7,8-dihydropteroate); MptE; FolK
6. chorismate + gln <=> 4-amino-4-deoxychorismate + glu
   catalysed by: aminodeoxychorismate synthase [mitochondrion]; 4-amino-4-deoxychorismate synthase (PabB, PabA) (needs or is activated by Mg2+) (inhibited by cycloheptadienyl, 6-diazo-5-oxonorleucine); Pab; aminodeoxychorismate synthase [chromoplast]
7. 4-amino-4-deoxychorismate <=> H+ + 4-aminobenzoate + pyruvate
   catalysed by: PabC; aminodeoxychorismate lyase [chloroplast]; 4-amino-4-deoxychorismate lyase; aminodeoxychorismate lyase
8. 4-aminobenzoate + (7,8-dihydropterin-6-yl)methyl diphosphate => 7,8-dihydropteroate + diphosphate
   catalysed by: CT_613; dihydropterin pyrophosphokinase/dihydropteroate synthase (needs or is activated by Mg2+) (inhibited by EDTA, 7,8-dihydropteroate); FolP (needs or is activated by Mg2+) (inhibited by 7,8-dihydropteroate, a sulfonamide, a 5-nitroisocytosine derivative, a diaryl sulfone derivative, N-(4-aminobenzoyl)-L-glutamate)
9. glu + ATP + 7,8-dihydropteroate => ADP + 7,8-dihydrofolate monoglutamate + phosphate + H+
   catalysed by: folylpolyglutamate synthase [mitochondrion]; dihydrofolate synthetase [mitochondrion]; FolC (inhibited by 7,8-dihydrofolate monoglutamate, dihydrohomopteroate, dihydro-10-thiopteroate, dihydroisopteroate)
10. H+ + a 7,8-dihydrofolate + NADPH => NADP+ + a tetrahydrofolate
   catalysed by: FolA (inhibited by putrescine, trimethoprim, 1,4-bis-{[N-(1-imino-1-guanidino-methyl)]sulfanylmethyl}-3,6-dimethyl-benzene, 2,4-diamino-6-ethyl-5,3'-(2-trifluoromethyl-4-sulphonamidophenoxy)prop-1'-yloxypyrimidine, 2,4-diamino-6-ethyl-5,3'-(2-trifluoromethylphenoxy)prop-1'-yloxypyrimidine, Na+, 1-(p-butylphenyl)-2,2-dimethyl-4,6-diamino-1,2-dihydro-s-triazine, K+, spermine, 2,4-diamino-6-ethyl-5,3'-(2-cyclohexylphenoxy)prop-1'-yloxypyrimidine, spermidine, Ca2+, Rb+, 2,4-diamino-6-methyl-5,3'-(3-trifluoromethylphenoxy)prop-1'-yloxypyrimidine, ethylenediamine, Cs+, 2,4-diamino-6-methyl-5,3'-(2-trifluoromethylphenoxy)prop-1'-yloxypyrimidine, Ba2+, Mg2+, cadaverine, 5-[[4-methoxy-3-(phenylmethoxy)phenyl]methyl]-2,4-pyrimidinediamine, methotrexate, pyrimethamine, 2,4-diamino-6-methyl-5,3'-(3-nitrophenoxy)prop-1'-yloxypyrimidine); FolM (inhibited by methotrexate)

The pathway described above is: superpathway of tetrahydrofolate biosynthesis

Identifier: PWY-6612
